Complex: Kel1p/Kel2p/Lte1p complex
Organism: Saccharomyces cerevisiae S288C
Source: CYC2008 curated catalogue

Subunits:
- KEL1
- KEL2
- LTE1

Method: Affinity Capture-Western
References: PMID 12234925